16beta,17beta-estriol + UDP-alpha-D-glucuronate = 16beta,17beta-estriol 3-O-(beta-D-glucuronate) + UDP + H(+)
Rhea reaction RHEA:52876

Participants:
- 16beta,17beta-estriol [16β-hydroxyestradiol]: CHEBI:87620; formula C18H24O3, charge 0; SMILES C[C@]12CC[C@@H]3c4ccc(O)cc4CC[C@H]3[C@@H]1C[C@H](O)[C@@H]2O
- UDP-alpha-D-glucuronate [UDP-α-D-glucuronate(3−)]: CHEBI:58052; formula C15H19N2O18P2, charge -3; SMILES O=C([O-])[C@H]1O[C@H](OP(=O)([O-])OP(=O)([O-])OC[C@H]2O[C@@H](n3ccc(=O)[nH]c3=O)[C@H](O)[C@@H]2O)[C@H](O)[C@@H](O)[C@@H]1O
- 16beta,17beta-estriol 3-O-(beta-D-glucuronate) [16-epiestriol 3-O-(β-D-glucuronide)(1−)]: CHEBI:136885; formula C24H31O9, charge -1; SMILES C[C@]12CC[C@@H]3c4ccc(O[C@@H]5O[C@H](C(=O)[O-])[C@@H](O)[C@H](O)[C@H]5O)cc4CC[C@H]3[C@@H]1C[C@H](O)[C@@H]2O
- UDP [UDP(3−)]: CHEBI:58223; formula C9H11N2O12P2, charge -3; SMILES O=c1ccn([C@@H]2O[C@H](COP(=O)([O-])OP(=O)([O-])[O-])[C@@H](O)[C@H]2O)c(=O)[nH]1
- H(+) [hydron]: CHEBI:15378; formula H, charge 1; SMILES [H+]
Reaction SMILES (left to right): [H][C@@]12CCC3=CC(O)=CC=C3[C@@]1([H])CC[C@]1(C)[C@@H](O)[C@@H](O)C[C@@]21[H].O=C1C=CN([C@@H]2O[C@H](COP(=O)([O-])OP(=O)([O-])O[C@H]3O[C@H](C(=O)[O-])[C@@H](O)[C@H](O)[C@H]3O)[C@@H](O)[C@H]2O)C(=O)N1>>[H][C@@]12CCC3=CC(O[C@@H]4O[C@H](C(=O)[O-])[C@@H](O)[C@H](O)[C@H]4O)=CC=C3[C@@]1([H])CC[C@]1(C)[C@@H](O)[C@@H](O)C[C@@]21[H].O=C1C=CN([C@@H]2O[C@H](COP(=O)([O-])OP(=O)([O-])[O-])[C@@H](O)[C@H]2O)C(=O)N1.[H+]
Status: approved, chemically balanced.

Enzymes curated in Swiss-Prot (1 proteins, 1 organisms):
- Homo sapiens (Human): UGT1A10, UDP-glucuronosyltransferase 1A10 (Q9HAW8; physiological direction left-to-right; experimental; PMID:23288867)

Literature: PMID:23288867
